Reaction: H+ + NADPH + 6,7-Dihydrobiopterin <-> NADP+ + Tetrahydrobiopterin (SABIO-RK)

Leishmania major: pteridine reductase (EC 1.5.1.33), PTR1 (Q01782). Source: PTR1: a reductase mediating salvage of oxidized pteridines and methotrexate resistance in the protozoan parasite Leishmania major (PMID 7972081).
  - H+ + 6,7-Dihydrobiopterin + NADPH => Tetrahydrobiopterin + NADP+; inhibited by Methotrexate
Leishmania major: pteridine reductase (EC 1.5.1.33), PTR1 (Q01782). Source: The roles of pteridine reductase 1 and dihydrofolate reductase-thymidylate synthase in pteridine metabolism in the protozoan parasite Leishmania major (PMID 9153248).
  - NADPH + 6,7-Dihydrobiopterin + H+ => NADP+ + Tetrahydrobiopterin; rate law Allosteric feedback inhibition; recombinant; pH 4.7, 30 °C; concentration(NADPH) 0.0001 M, Km(6,7-Dihydrobiopterin) 7.6e-06 ± 2.8e-06 M, Vmax 1.45e-05 ± 3.333e-06 mol s^-1 g^-1, concentration(6,7-Dihydrobiopterin) 0 to 5e-05 M, Ki(6,7-Dihydrobiopterin) 1.45e-05 ± 9e-07 M
  - H+ + 6,7-Dihydrobiopterin + NADPH => Tetrahydrobiopterin + NADP+; rate law Allosteric feedback inhibition; recombinant; pH 6, 30 °C; concentration(NADPH) 0.0001 M, Ki(6,7-Dihydrobiopterin) 2.12e-05 ± 3.5e-06 M, concentration(6,7-Dihydrobiopterin) 0 to 5e-05 M, Km(6,7-Dihydrobiopterin) 5.6e-06 ± 1.7e-06 M, Vmax 8.333e-06 ± 1.5e-06 mol s^-1 g^-1
  - H+ + 6,7-Dihydrobiopterin + NADPH => Tetrahydrobiopterin + NADP+; rate law Allosteric feedback inhibition; recombinant; pH 7, 30 °C; Km(6,7-Dihydrobiopterin) 5.4e-06 ± 2.3e-06 M, concentration(NADPH) 0.0001 M, concentration(6,7-Dihydrobiopterin) 0 to 5e-05 M, Ki(6,7-Dihydrobiopterin) 1.82e-05 ± 2.7e-06 M, Vmax 3.833e-06 ± 6.667e-07 mol s^-1 g^-1
  - H+ + 6,7-Dihydrobiopterin + NADPH => Tetrahydrobiopterin + NADP+; rate law Michaelis-Menten; recombinant; pH 4.7, 30 °C; Vmax 1.45e-05 ± 3.333e-06 mol s^-1 g^-1, Km(NADPH) 1.45e-05 ± 1.8e-06 M, concentration(NADPH) 0 to 0.0001 M, concentration(6,7-Dihydrobiopterin) 1e-05 M
  - 6,7-Dihydrobiopterin + NADPH + H+ => Tetrahydrobiopterin + NADP+; inhibited by Methotrexate; rate law Tight-binding inhibition; recombinant; pH 4.7, 30 °C; concentration(6,7-Dihydrobiopterin) 1e-05 M, Ki(Methotrexate) 5.83e-08 ± 1.5e-08 M, concentration(NADPH) 0.0001 M
  - H+ + 6,7-Dihydrobiopterin + NADPH => Tetrahydrobiopterin + NADP+; inhibited by Methotrexate; rate law Tight-binding inhibition; recombinant; pH 6, 30 °C; concentration(6,7-Dihydrobiopterin) 1e-05 M, concentration(NADPH) 0.0001 M, Ki(Methotrexate) 8.8e-08 ± 2e-08 M
  - 6,7-Dihydrobiopterin + NADPH + H+ => NADP+ + Tetrahydrobiopterin; inhibited by Methotrexate; rate law Tight-binding inhibition; recombinant; pH 7, 30 °C; concentration(NADPH) 0.0001 M, concentration(6,7-Dihydrobiopterin) 1e-05 M, Ki(Methotrexate) 3.42e-07 ± 1.1e-07 M
Leishmania tarentolae: pteridine reductase (EC 1.5.1.33), PTR1 (P42556). Source: The roles of pteridine reductase 1 and dihydrofolate reductase-thymidylate synthase in pteridine metabolism in the protozoan parasite Leishmania major (PMID 9153248).
  - H+ + NADPH + 6,7-Dihydrobiopterin => NADP+ + Tetrahydrobiopterin; rate law Allosteric feedback inhibition; recombinant; pH 4.7, 30 °C; Km(6,7-Dihydrobiopterin) 8.5e-06 ± 2.4e-06 M, concentration(6,7-Dihydrobiopterin) 0 to 5e-05 M, Vmax 1.033e-05 ± 1.667e-06 mol s^-1 g^-1, Ki(6,7-Dihydrobiopterin) 2.11e-05 ± 2.7e-06 M, concentration(NADPH) 0.0001 M
  - 6,7-Dihydrobiopterin + NADPH + H+ => NADP+ + Tetrahydrobiopterin; rate law Michaelis-Menten; recombinant; pH 4.7, 30 °C; concentration(NADPH) 0 to 0.0001 M, Vmax 1.033e-05 ± 1.667e-06 mol s^-1 g^-1, concentration(6,7-Dihydrobiopterin) 1e-05 M, Km(NADPH) 9.35e-06 ± 4.8e-06 M
  - H+ + NADPH + 6,7-Dihydrobiopterin => Tetrahydrobiopterin + NADP+; inhibited by Methotrexate; rate law Tight-binding inhibition; recombinant; pH 4.7, 30 °C; concentration(6,7-Dihydrobiopterin) 1e-05 M, concentration(NADPH) 0.0001 M, Ki(Methotrexate) 6.25e-08 ± 2.2e-08 M
Trypanosoma brucei: pteridine reductase (EC 1.5.1.33).
  - H+ + 6,7-Dihydrobiopterin + NADPH => NADP+ + Tetrahydrobiopterin; rate law Inhibition; recombinant; pH 6; concentration(NADPH) 0.0001 M, Hill coefficient(7-Chloro-1-(3,4-dichlorobenzyl)-1H-benzo[d ]imidazol-2-amine) 1, Ki(7-Chloro-1-(3,4-dichlorobenzyl)-1H-benzo[d ]imidazol-2-amine) 5.1e-07 M, concentration(6,7-Dihydrobiopterin) 3.5e-05 M
  - NADPH + H+ + 6,7-Dihydrobiopterin => Tetrahydrobiopterin + NADP+; rate law Inhibition; recombinant; pH 6; Hill coefficient(7-Phenyl-1-(3,4-dichlorobenzyl)-1H-benzo[d ]imidazol-2-amine) 0.7, concentration(NADPH) 0.0001 M, concentration(6,7-Dihydrobiopterin) 3.5e-05 M, Ki(7-Phenyl-1-(3,4-dichlorobenzyl)-1H-benzo[d ]imidazol-2-amine) 7e-09 M
  - 6,7-Dihydrobiopterin + H+ + NADPH => NADP+ + Tetrahydrobiopterin; rate law Inhibition; recombinant; pH 6; Hill coefficient(2-Aminobenzothiazole-6-carboxylic acid) 0.6, Ki(2-Aminobenzothiazole-6-carboxylic acid) 2.11e-05 M, concentration(6,7-Dihydrobiopterin) 3.5e-05 M, concentration(NADPH) 0.0001 M
  - NADPH + 6,7-Dihydrobiopterin + H+ => Tetrahydrobiopterin + NADP+; rate law Inhibition; recombinant; pH 6; concentration(NADPH) 0.0001 M, Hill coefficient((2-Amino-1,3-benzothiazol-6-yl)-piperidin-1-ylmethanone) 0.6, Ki((2-Amino-1,3-benzothiazol-6-yl)-piperidin-1-ylmethanone) 0.000141 M, concentration(6,7-Dihydrobiopterin) 3.5e-05 M
  - 6,7-Dihydrobiopterin + H+ + NADPH => Tetrahydrobiopterin + NADP+; rate law Inhibition; recombinant; pH 6; concentration(6,7-Dihydrobiopterin) 3.5e-05 M, Ki(2-Amino-6-chlorobenzimidazole) 1.06e-05 M, concentration(NADPH) 0.0001 M, Hill coefficient(2-Amino-6-chlorobenzimidazole) 0.9
  - NADPH + H+ + 6,7-Dihydrobiopterin => Tetrahydrobiopterin + NADP+; rate law Inhibition; recombinant; pH 6; Ki(2-Aminobenzimidazole) 0.000288 M, concentration(6,7-Dihydrobiopterin) 3.5e-05 M, concentration(NADPH) 0.0001 M, Hill coefficient(2-Aminobenzimidazole) 0.9
  - 6,7-Dihydrobiopterin + H+ + NADPH => Tetrahydrobiopterin + NADP+; rate law Inhibition; recombinant; pH 6; Ki(Compund 6) 9.8e-06 M, concentration(6,7-Dihydrobiopterin) 3.5e-05 M, Hill coefficient(Compund 6) 1.1, concentration(NADPH) 0.0001 M
  - 6,7-Dihydrobiopterin + H+ + NADPH => Tetrahydrobiopterin + NADP+; rate law Inhibition; recombinant; pH 6; concentration(NADPH) 0.0001 M, concentration(6,7-Dihydrobiopterin) 3.5e-05 M, Ki(1-(2-Phenylethyl)benzimidazol-2-amine) 2.39e-05 M, Hill coefficient(1-(2-Phenylethyl)benzimidazol-2-amine) 0.7
  - H+ + 6,7-Dihydrobiopterin + NADPH => Tetrahydrobiopterin + NADP+; rate law Inhibition; recombinant; pH 6; concentration(NADPH) 0.0001 M, Ki(Compound 9) 4e-07 M, Hill coefficient(Compound 9) 0.7, concentration(6,7-Dihydrobiopterin) 3.5e-05 M
Trypanosoma brucei: pteridine reductase (EC 1.5.1.33), PTR1 (O76290). Source: One scaffold, three binding modes: novel and selective pteridine reductase 1 inhibitors derived from fragment hits discovered by virtual screening (PMID 19527033).
  - 6,7-Dihydrobiopterin + NADPH + H+ => Tetrahydrobiopterin + NADP+; inhibited by 7-(n-Propyloxy)-1-(3,4-dichlorobenzyl)-1H-benzo[d ]imidazol-2-amine; rate law Inhibition; recombinant; pH 6; Hill coefficient(7-(n-Propyloxy)-1-(3,4-dichlorobenzyl)-1H-benzo[d ]imidazol-2-amine) 0.7, concentration(NADPH) 0.0001 M, Ki(7-(n-Propyloxy)-1-(3,4-dichlorobenzyl)-1H-benzo[d ]imidazol-2-amine) 4.7e-08 M, concentration(6,7-Dihydrobiopterin) 3.5e-05 M
Trypanosoma brucei brucei: pteridine reductase (EC 1.5.1.33), PTR1 (O76290). Source: Development and validation of a cytochrome c-coupled assay for pteridine reductase 1 and dihydrofolate reductase (PMID 19748480).
  - NADPH + H+ + 6,7-Dihydrobiopterin => Tetrahydrobiopterin + NADP+; rate law Substrate inhibition; recombinant; pH 6; concentration(6,7-Dihydrobiopterin) 3.5e-08 to 4.5e-06 M, concentration(unknown compound) 4.8e-09 M, kcat/Km(6,7-Dihydrobiopterin) 5.6e+05 M^-1 s^-1, Vmax 8.5e-15 ± 1.667e-15 mol/s, concentration(NADPH) 0.0001 M, Ki(6,7-Dihydrobiopterin) 4.39e-07 ± 1.35e-07 M, Km(6,7-Dihydrobiopterin) 1.67e-07 ± 5.4e-08 M, kcat 0.0016 ± 0.0003 s^-1
  - H+ + NADPH + 6,7-Dihydrobiopterin => NADP+ + Tetrahydrobiopterin; rate law Substrate inhibition; recombinant; pH 6, 22 °C; concentration(NADPH) 5e-05 M, concentration(6,7-Dihydrobiopterin) 3e-09 to 3e-07 M, Ki(6,7-Dihydrobiopterin) 3.72e-08 ± 1.04e-08 M, kcat 0.07 ± 0.013 s^-1, Vmax 7.833e-14 ± 1.5e-14 mol/s, Km(6,7-Dihydrobiopterin) 2.5e-08 ± 6.7e-09 M, kcat/Km(6,7-Dihydrobiopterin) 2.8e+06 M^-1 s^-1, concentration(unknown compound) 1.1e-09 M
  - 6,7-Dihydrobiopterin + H+ + NADPH => Tetrahydrobiopterin + NADP+; recombinant; pH 6, 22 °C; Km(NADPH) 1.6e-06 ± 1e-07 M
  - H+ + 6,7-Dihydrobiopterin + NADPH => Tetrahydrobiopterin + NADP+; inhibited by Methotrexate; rate law Tight-binding inhibition; recombinant; pH 6; Ki(Methotrexate) 1.11e-08 ± 2.1e-09 M, concentration(unknown compound) 4.8e-09 M, concentration(6,7-Dihydrobiopterin) 3e-07 M, concentration(NADPH) 0.0001 M, Hill coefficient(Methotrexate) 1.19 ± 0.14, Ki(Methotrexate) 4.1e-09 M, IC50(Methotrexate) 1.37e-08 ± 2.1e-09 M
  - NADPH + H+ + 6,7-Dihydrobiopterin => Tetrahydrobiopterin + NADP+; inhibited by Methotrexate; rate law Tight-binding inhibition; recombinant; pH 6, 22 °C; Hill coefficient(Methotrexate) 2.1 ± 0.1, concentration(NADPH) 5e-05 M, concentration(unknown compound) 4.8e-09 M, Ki(Methotrexate) 3.6e-09 M, Ki(Methotrexate) 7.1e-09 ± 1e-09 M, concentration(6,7-Dihydrobiopterin) 3e-07 M, IC50(Methotrexate) 8.22e-09 ± 2.1e-10 M
  - 6,7-Dihydrobiopterin + NADPH + H+ => NADP+ + Tetrahydrobiopterin; inhibited by 6-p-Tolyl-quinazoline-2,4-diamine; rate law Competitive inhibition; recombinant; pH 6; IC50(6-p-Tolyl-quinazoline-2,4-diamine) 1.06e-08 M, Hill coefficient(6-p-Tolyl-quinazoline-2,4-diamine) 0.98, Ki(6-p-Tolyl-quinazoline-2,4-diamine) 9.8e-09 ± 2.6e-09 M, Ki(6-p-Tolyl-quinazoline-2,4-diamine) 3e-09 ± 8e-10 M, concentration(unknown compound) 4.8e-09 M, concentration(6,7-Dihydrobiopterin) 3.5e-07 M, concentration(NADPH) 0.0001 M
Trypanosoma brucei brucei: pteridine reductase (EC 1.5.1.33), PTR1 (O76290). Source: Design, synthesis and biological evaluation of novel inhibitors of Trypanosoma brucei pteridine reductase 1 (PMID 21275054).
  - NADPH + H+ + 6,7-Dihydrobiopterin => NADP+ + Tetrahydrobiopterin; inhibited by 1-(2-Chlorobenzyl)-1H-benzo[d]imidazol-2-amine; rate law Inhibition; pH 6; concentration(unknown compound) 4.8e-09 M, concentration(6,7-Dihydrobiopterin) 3e-07 M, concentration(NADPH) 0.0001 M, Ki(1-(2-Chlorobenzyl)-1H-benzo[d]imidazol-2-amine) 1e-05 M
  - 6,7-Dihydrobiopterin + NADPH + H+ => NADP+ + Tetrahydrobiopterin; inhibited by 1-(3-Chlorobenzyl)-1H-benzo[d]imidazol-2-amine; rate law Inhibition; pH 6; concentration(6,7-Dihydrobiopterin) 3e-07 M, concentration(unknown compound) 4.8e-09 M, concentration(NADPH) 0.0001 M, Ki(1-(3-Chlorobenzyl)-1H-benzo[d]imidazol-2-amine) 7.5e-06 M
  - NADPH + H+ + 6,7-Dihydrobiopterin => NADP+ + Tetrahydrobiopterin; inhibited by 1-(4-Chlorobenzyl)-1H-benzo[d]imidazol-2-amine; rate law Inhibition; pH 6; Ki(1-(4-Chlorobenzyl)-1H-benzo[d]imidazol-2-amine) 5.4e-06 M, concentration(6,7-Dihydrobiopterin) 3e-07 M, concentration(NADPH) 0.0001 M, concentration(unknown compound) 4.8e-09 M
  - NADPH + 6,7-Dihydrobiopterin + H+ => NADP+ + Tetrahydrobiopterin; inhibited by 1-(2,5-Dichlorobenzyl)-1H-benzo[d]imidazol-2-amine; rate law Inhibition; pH 6; concentration(NADPH) 0.0001 M, concentration(unknown compound) 4.8e-09 M, concentration(6,7-Dihydrobiopterin) 3e-07 M, Ki(1-(2,5-Dichlorobenzyl)-1H-benzo[d]imidazol-2-amine) 3.7e-06 M
  - H+ + 6,7-Dihydrobiopterin + NADPH => NADP+ + Tetrahydrobiopterin; inhibited by 1-(3,5-Dichlorobenzyl)-1H-benzo[d]imidazol-2-amine; rate law Inhibition; pH 6; concentration(6,7-Dihydrobiopterin) 3e-07 M, concentration(NADPH) 0.0001 M, Ki(1-(3,5-Dichlorobenzyl)-1H-benzo[d]imidazol-2-amine) 8.8e-06 M, concentration(unknown compound) 4.8e-09 M
  - H+ + NADPH + 6,7-Dihydrobiopterin => Tetrahydrobiopterin + NADP+; inhibited by 1-(Pyridin-2-ylmethyl)-1H-benzo[d]imidazol-2-amine; rate law Inhibition; pH 6; concentration(6,7-Dihydrobiopterin) 3e-07 M, concentration(NADPH) 0.0001 M, concentration(unknown compound) 4.8e-09 M, Ki(1-(Pyridin-2-ylmethyl)-1H-benzo[d]imidazol-2-amine) 5.3e-05 M
  - NADPH + 6,7-Dihydrobiopterin + H+ => Tetrahydrobiopterin + NADP+; inhibited by 1-(Pyridin-3-ylmethyl)-1H-benzo[d]imidazol-2-amine; rate law Inhibition; pH 6; concentration(6,7-Dihydrobiopterin) 3e-07 M, Ki(1-(Pyridin-3-ylmethyl)-1H-benzo[d]imidazol-2-amine) 5.4e-05 M, concentration(NADPH) 0.0001 M, concentration(unknown compound) 4.8e-09 M
  - 6,7-Dihydrobiopterin + H+ + NADPH => Tetrahydrobiopterin + NADP+; inhibited by 1-(Naphthalen-1-ylmethyl)-1H-benzo[d]imidazol-2-amine; rate law Inhibition; pH 6; Ki(1-(Naphthalen-1-ylmethyl)-1H-benzo[d]imidazol-2-amine) 6.1e-06 M, concentration(NADPH) 0.0001 M, concentration(6,7-Dihydrobiopterin) 3e-07 M, concentration(unknown compound) 4.8e-09 M
  - NADPH + 6,7-Dihydrobiopterin + H+ => NADP+ + Tetrahydrobiopterin; inhibited by 1-(Naphthalen-2-ylmethyl)-1H-benzo[d]imidazol-2-amine; rate law Inhibition; pH 6; concentration(NADPH) 0.0001 M, concentration(unknown compound) 4.8e-09 M, concentration(6,7-Dihydrobiopterin) 3e-07 M, Ki(1-(Naphthalen-2-ylmethyl)-1H-benzo[d]imidazol-2-amine) 2.8e-06 M
  - H+ + NADPH + 6,7-Dihydrobiopterin => NADP+ + Tetrahydrobiopterin; inhibited by 1-Phenyl-1H-benzo[d]imidazol-2-amine; rate law Inhibition; pH 6; concentration(unknown compound) 4.8e-09 M, concentration(NADPH) 0.0001 M, Ki(1-Phenyl-1H-benzo[d]imidazol-2-amine) 1.6e-05 M, concentration(6,7-Dihydrobiopterin) 3e-07 M
  - NADPH + H+ + 6,7-Dihydrobiopterin => Tetrahydrobiopterin + NADP+; inhibited by 1-(2-Methylbenzyl)-1H-benzo[d]imidazol-2-amine; rate law Inhibition; pH 6; concentration(6,7-Dihydrobiopterin) 3e-07 M, concentration(NADPH) 0.0001 M, Ki(1-(2-Methylbenzyl)-1H-benzo[d]imidazol-2-amine) 1.5e-05 M, concentration(unknown compound) 4.8e-09 M
  - 6,7-Dihydrobiopterin + NADPH + H+ => Tetrahydrobiopterin + NADP+; inhibited by 1-(2-Fluorobenzyl)-1H-benzo[d]imidazol-2-amine; rate law Inhibition; pH 6; concentration(NADPH) 0.0001 M, concentration(6,7-Dihydrobiopterin) 3e-07 M, concentration(unknown compound) 4.8e-09 M, Ki(1-(2-Fluorobenzyl)-1H-benzo[d]imidazol-2-amine) 2.1e-05 M
  - NADPH + 6,7-Dihydrobiopterin + H+ => Tetrahydrobiopterin + NADP+; inhibited by 1-(4-Methylbenzyl)-1H-benzo[d]imidazol-2-amine; rate law Inhibition; pH 6; concentration(6,7-Dihydrobiopterin) 3e-07 M, concentration(unknown compound) 4.8e-09 M, Ki(1-(4-Methylbenzyl)-1H-benzo[d]imidazol-2-amine) 1.5e-05 M, concentration(NADPH) 0.0001 M
  - H+ + NADPH + 6,7-Dihydrobiopterin => NADP+ + Tetrahydrobiopterin; inhibited by 1-(4-tert-Butylbenzyl)-1H-benzo[d]imidazol-2-amine; rate law Inhibition; pH 6; concentration(NADPH) 0.0001 M, Ki(1-(4-tert-Butylbenzyl)-1H-benzo[d]imidazol-2-amine) 4.2e-06 M, concentration(unknown compound) 4.8e-09 M, concentration(6,7-Dihydrobiopterin) 3e-07 M
  - H+ + 6,7-Dihydrobiopterin + NADPH => Tetrahydrobiopterin + NADP+; inhibited by 1-(3-Trifluoromethylbenzyl)-1H-benzo[d]imidazol-2-amine; rate law Inhibition; pH 6; concentration(NADPH) 0.0001 M, concentration(unknown compound) 4.8e-09 M, concentration(6,7-Dihydrobiopterin) 3e-07 M, Ki(1-(3-Trifluoromethylbenzyl)-1H-benzo[d]imidazol-2-amine) 6.3e-06 M
  - NADPH + 6,7-Dihydrobiopterin + H+ => Tetrahydrobiopterin + NADP+; inhibited by 1-(4-Bromobenzyl)-1H-benzo[d]imidazol-2-amine; rate law Inhibition; pH 6; Ki(1-(4-Bromobenzyl)-1H-benzo[d]imidazol-2-amine) 3.1e-06 M, concentration(6,7-Dihydrobiopterin) 3e-07 M, concentration(unknown compound) 4.8e-09 M, concentration(NADPH) 0.0001 M
  - H+ + NADPH + 6,7-Dihydrobiopterin => Tetrahydrobiopterin + NADP+; inhibited by 4-Chloro-1-(3,4-dichlorobenzyl)-1H-benzo[d]imidazol-2-amine; rate law Inhibition; pH 6; Ki(4-Chloro-1-(3,4-dichlorobenzyl)-1H-benzo[d]imidazol-2-amine) 2.3e-06 M, concentration(unknown compound) 4.8e-09 M, concentration(6,7-Dihydrobiopterin) 3e-07 M, concentration(NADPH) 0.0001 M
  - H+ + 6,7-Dihydrobiopterin + NADPH => NADP+ + Tetrahydrobiopterin; inhibited by 4-(n-Propyloxy)-1-(3,4-dichlorobenzyl)-1H-benzo[d]imidazol-2-amine; rate law Inhibition; pH 6; concentration(6,7-Dihydrobiopterin) 3e-07 M, concentration(NADPH) 0.0001 M, concentration(unknown compound) 4.8e-09 M, Ki(4-(n-Propyloxy)-1-(3,4-dichlorobenzyl)-1H-benzo[d]imidazol-2-amine) 3.1e-07 M
  - NADPH + 6,7-Dihydrobiopterin + H+ => Tetrahydrobiopterin + NADP+; inhibited by 4-(Benzyloxy)-1-(3,4-dichlorobenzyl)-1H-benzo[d]imidazol-2-amine; rate law Inhibition; pH 6; Ki(4-(Benzyloxy)-1-(3,4-dichlorobenzyl)-1H-benzo[d]imidazol-2-amine) 1.6e-05 M, concentration(NADPH) 0.0001 M, concentration(unknown compound) 4.8e-09 M, concentration(6,7-Dihydrobiopterin) 3e-07 M
  - 6,7-Dihydrobiopterin + H+ + NADPH => NADP+ + Tetrahydrobiopterin; inhibited by 4-Methoxy-1-(3,4-Dichlorobenzyl)-1H-benzo(d)imidazol-2-amine; rate law Inhibition; pH 6; concentration(6,7-Dihydrobiopterin) 3e-07 M, Ki(4-Methoxy-1-(3,4-Dichlorobenzyl)-1H-benzo(d)imidazol-2-amine) 4.6e-07 M, concentration(NADPH) 0.0001 M, concentration(unknown compound) 4.8e-09 M
  - NADPH + H+ + 6,7-Dihydrobiopterin => NADP+ + Tetrahydrobiopterin; inhibited by 7-(Benzyloxy)-1-(3,4-dichlorobenzyl)-1H-benzo[d]imidazol-2-amine; rate law Inhibition; pH 6; concentration(NADPH) 0.0001 M, concentration(6,7-Dihydrobiopterin) 3e-07 M, concentration(unknown compound) 4.8e-09 M, Ki(7-(Benzyloxy)-1-(3,4-dichlorobenzyl)-1H-benzo[d]imidazol-2-amine) 9.8e-08 M
  - 6,7-Dihydrobiopterin + NADPH + H+ => NADP+ + Tetrahydrobiopterin; inhibited by 7-Methoxy-1-(3,4-dichlorobenzyl)-1H-benzo[d]imidazol-2-amine; rate law Inhibition; pH 6; concentration(unknown compound) 4.8e-09 M, Ki(7-Methoxy-1-(3,4-dichlorobenzyl)-1H-benzo[d]imidazol-2-amine) 6.5e-07 M, concentration(NADPH) 0.0001 M, concentration(6,7-Dihydrobiopterin) 3e-07 M
  - H+ + 6,7-Dihydrobiopterin + NADPH => NADP+ + Tetrahydrobiopterin; inhibited by 1-(3,4-Dichlorobenzyl)-5,6-dimethyl-1H-benzo[d]imidazol-2-amine; rate law Inhibition; pH 6; Ki(1-(3,4-Dichlorobenzyl)-5,6-dimethyl-1H-benzo[d]imidazol-2-amine) 3.9e-06 M, concentration(unknown compound) 4.8e-09 M, concentration(6,7-Dihydrobiopterin) 3e-07 M, concentration(NADPH) 0.0001 M
  - NADPH + H+ + 6,7-Dihydrobiopterin => Tetrahydrobiopterin + NADP+; inhibited by 7-Phenyl-1-(3,4-dichlorobenzyl)-1H-benzo[d]imidazol-2-amine; rate law Inhibition; pH 6; concentration(6,7-Dihydrobiopterin) 2.5e-08 M, concentration(NADPH) 0.0001 M, concentration(7-Phenyl-1-(3,4-dichlorobenzyl)-1H-benzo[d]imidazol-2-amine) 0 to 1e-06 M, Hill coefficient(7-Phenyl-1-(3,4-dichlorobenzyl)-1H-benzo[d]imidazol-2-amine) 0.5, IC50(7-Phenyl-1-(3,4-dichlorobenzyl)-1H-benzo[d]imidazol-2-amine) 8.8e-10 ± 1.3e-10 M, concentration(unknown compound) 1.1e-09 M
  - H+ + 6,7-Dihydrobiopterin + NADPH => Tetrahydrobiopterin + NADP+; inhibited by 7-Phenyl-1-(3,4-dichlorobenzyl)-1H-benzo[d]imidazol-2-amine; rate law Inhibition; recombinant; pH 6; IC50(7-Phenyl-1-(3,4-dichlorobenzyl)-1H-benzo[d]imidazol-2-amine) 9.9e-10 ± 1.3e-10 M, concentration(NADPH) 0.0001 M, concentration(6,7-Dihydrobiopterin) 2.5e-08 M, concentration(7-Phenyl-1-(3,4-dichlorobenzyl)-1H-benzo[d]imidazol-2-amine) 0 to 1e-06 M, Hill coefficient(7-Phenyl-1-(3,4-dichlorobenzyl)-1H-benzo[d]imidazol-2-amine) 0.73, concentration(unknown compound) 1.1e-09 M